Promegestone
Homo sapiens, Comparative Toxicogenomics Database, MeSH D011397

Promegestone results in increased expression of mRNA:
- ACSL1, DLG5, GLUL, GPSM2, MT1B, MT1L, MT1X, MT2A, MYO10, QSOX1, RBBP7, S100P (PMID 15103026)
- CCND1, FOS, MYC (PMID 19609353)
- SP1, SP3 (PMID 16807381)

Promegestone results in increased expression of protein:
- SP1, SP3 (PMID 16807381)
- ELF5 (PMID 20519331)
- VDR (PMID 7662588)

Promegestone results in increased phosphorylation of protein:
- MAPK1, MAPK3 (PMID 21258428)
- NR3C1 (PMID 18483179)

Promegestone results in increased activity of protein:
- HSF1 (PMID 34170685)
- PGR (PMID 15103026)

Promegestone binds to protein:
- PGR (PMID 23765520)

Interactions in context:
- methoxyacetic acid promotes the reaction [Promegestone results in increased expression of ACSL1 mRNA] (PMID 15103026)
- [Promegestone co-treated with methoxyacetic acid] results in increased expression of AP1G1 mRNA (PMID 15103026)
- Gefitinib inhibits the reaction [[Promegestone co-treated with AREG protein] results in increased phosphorylation of MAPK1 protein] (PMID 21258428)
- Gefitinib inhibits the reaction [[Promegestone co-treated with AREG protein] results in increased phosphorylation of MAPK3 protein] (PMID 21258428)
- [Promegestone co-treated with AREG protein] results in increased phosphorylation of MAPK1 protein (PMID 21258428)
- [Promegestone co-treated with AREG protein] results in increased phosphorylation of MAPK3 protein (PMID 21258428)
- Promegestone promotes the reaction [ARID1A protein binds to PGR protein] (PMID 19609353)
- methoxyacetic acid promotes the reaction [Promegestone results in increased expression of DLG5 mRNA] (PMID 15103026)
- SMARCA2 protein affects the reaction [Promegestone results in increased expression of FOS mRNA] (PMID 19609353)
- SMARCA4 protein affects the reaction [Promegestone results in increased expression of FOS mRNA] (PMID 19609353)
- methoxyacetic acid promotes the reaction [Promegestone results in increased expression of GLUL mRNA] (PMID 15103026)
- methoxyacetic acid promotes the reaction [Promegestone results in increased expression of GPSM2 mRNA] (PMID 15103026)
- mithramycin A inhibits the reaction [Promegestone promotes the reaction [SP1 protein binds to HSD17B2 promoter]] (PMID 16807381)
- mithramycin A inhibits the reaction [Promegestone promotes the reaction [SP3 protein binds to HSD17B2 promoter]] (PMID 16807381)
- Promegestone promotes the reaction [SP1 protein binds to HSD17B2 promoter] (PMID 16807381)
- Promegestone promotes the reaction [SP3 protein binds to HSD17B2 promoter] (PMID 16807381)
- Gefitinib inhibits the reaction [Promegestone results in increased phosphorylation of MAPK1 protein] (PMID 21258428)
- Gefitinib inhibits the reaction [Promegestone results in increased phosphorylation of MAPK3 protein] (PMID 21258428)
- methoxyacetic acid promotes the reaction [Promegestone results in increased expression of MT1B mRNA] (PMID 15103026)
- methoxyacetic acid promotes the reaction [Promegestone results in increased expression of MT1L mRNA] (PMID 15103026)
- methoxyacetic acid promotes the reaction [Promegestone results in increased expression of MT1X mRNA] (PMID 15103026)
- methoxyacetic acid promotes the reaction [Promegestone results in increased expression of MT2A mRNA] (PMID 15103026)
- SMARCA2 protein affects the reaction [Promegestone results in increased expression of MYC mRNA] (PMID 19609353)
- SMARCA4 protein affects the reaction [Promegestone results in increased expression of MYC mRNA] (PMID 19609353)
- methoxyacetic acid promotes the reaction [Promegestone results in increased expression of MYO10 mRNA] (PMID 15103026)
- bisphenol Z inhibits the reaction [Promegestone results in increased activity of PGR protein] (PMID 30951782)
- Bortezomib inhibits the reaction [Promegestone results in increased activity of PGR protein] (PMID 30818834)
- carfilzomib inhibits the reaction [Promegestone results in increased activity of PGR protein] (PMID 30818834)
- Decitabine inhibits the reaction [Promegestone results in increased activity of PGR protein] (PMID 30818834)
- fenpyroximate inhibits the reaction [Promegestone results in increased activity of PGR protein] (PMID 30818834)
- fluoxastrobin inhibits the reaction [Promegestone results in increased activity of PGR protein] (PMID 30818834)
- kresoxim-methyl inhibits the reaction [Promegestone results in increased activity of PGR protein] (PMID 30818834)
- methoxyacetic acid promotes the reaction [Promegestone results in increased activity of PGR protein] (PMID 15103026, 18486176)
- metoprine inhibits the reaction [Promegestone results in increased activity of PGR protein] (PMID 30818834)
- Mifepristone inhibits the reaction [methoxyacetic acid promotes the reaction [Promegestone results in increased activity of PGR protein]] (PMID 15103026)
- PGR protein results in increased uptake of Promegestone (PMID 21795739)
- picoxystrobin inhibits the reaction [Promegestone results in increased activity of PGR protein] (PMID 30818834)
- Proflavine inhibits the reaction [Promegestone results in increased activity of PGR protein] (PMID 30818834)
- Promegestone promotes the reaction [SMARCE1 protein binds to PGR protein] (PMID 19609353)
- pyrachlostrobin inhibits the reaction [Promegestone results in increased activity of PGR protein] (PMID 30818834)
- pyridaben inhibits the reaction [Promegestone results in increased activity of PGR protein] (PMID 30818834)
- Rotenone inhibits the reaction [Promegestone results in increased activity of PGR protein] (PMID 30818834)
- ST 1481 inhibits the reaction [Promegestone results in increased activity of PGR protein] (PMID 30818834)
- trifloxystrobin inhibits the reaction [Promegestone results in increased activity of PGR protein] (PMID 30818834)
- U 0126 inhibits the reaction [methoxyacetic acid promotes the reaction [Promegestone results in increased activity of PGR protein]] (PMID 15103026)
- Vorinostat inhibits the reaction [Promegestone results in increased activity of PGR protein] (PMID 30818834)
- ZNF366 protein inhibits the reaction [Promegestone results in increased activity of PGR protein] (PMID 20008677)
- methoxyacetic acid promotes the reaction [Promegestone results in increased expression of QSOX1 mRNA] (PMID 15103026)
- methoxyacetic acid promotes the reaction [Promegestone results in increased expression of RBBP7 mRNA] (PMID 15103026)
- methoxyacetic acid promotes the reaction [Promegestone results in increased expression of S100P mRNA] (PMID 15103026)
- [Promegestone co-treated with methoxyacetic acid] results in increased expression of TIGAR mRNA (PMID 15103026)
- [Promegestone co-treated with Estradiol] results in increased expression of ZFP36L1 mRNA (PMID 19146866)

Effects on cell and tissue processes:
- [Promegestone co-treated with Estradiol] results in decreased cell population proliferation, in Mammary Glands, Human, Cell Line (PMID 2683973)
- Promegestone results in decreased cell population proliferation, in Mammary Glands, Human, Cell Line (PMID 2683973)
